MNXR167761: reaction in the MetaNetX namespace

Reaction: reduced [NADPH--hemoprotein reductase] + tetradecanoate + O2 = oxidized [NADPH--hemoprotein reductase] + 14-hydroxytetradecanoate + H2O
Not balanced or not checked.
Compounds:
- reduced [NADPH--hemoprotein reductase] (MNXM1090405; rheaG:11964)
- tetradecanoate (MNXM314; chebi:30807), C14H27O2, charge -1, SMILES CCCCCCCCCCCCCC(=O)[O-]
- O2 (MNXM735438; chebi:15379), O2, charge 0, SMILES O=O
- oxidized [NADPH--hemoprotein reductase] (MNXM1090406; rheaG:11965)
- 14-hydroxytetradecanoate (MNXM12527; chebi:77033), C14H27O3, charge -1, SMILES O=C([O-])CCCCCCCCCCCCCO
- H2O (WATER; mnx:WATER), H2O, charge 0, SMILES [H]O[H]

The same reaction in each source database:
- Rhea 40203: tetradecanoate + reduced [NADPH--hemoprotein reductase] + O2 = 14-hydroxytetradecanoate + oxidized [NADPH--hemoprotein reductase] + H2O + H(+)
